Kinetic measurements of one enzymatic reaction
Homo sapiens: Serine endopeptidases (EC 3.4.21), KLK6 (Q92876). Source: Substrate specificity of human kallikrein 6: salt and glycosaminoglycan activation effects (PMID 16321973).
  - forward direction; recombinant; pH 7.5, 37 °C; kcat/Km(2-Aminobenzoyl-KLRVSKQ-N-(2,4-dinitrophenyl)ethylenediamine) 2.667e+06 M^-1 s^-1, concentration(2-Aminobenzoyl-KLRVSKQ-N-(2,4-dinitrophenyl)ethylenediamine) 1e-07 to 1e-05 M, kcat 1.6 s^-1, concentration(unknown compound) 7.5e-09 to 1.5e-08 M, Km(2-Aminobenzoyl-KLRVSKQ-N-(2,4-dinitrophenyl)ethylenediamine) 6e-07 M
  - forward direction; recombinant; pH 9, 37 °C; concentration(unknown compound) 7.5e-09 to 1.5e-08 M, concentration(2-Aminobenzoyl-KLRVSKQ-N-(2,4-dinitrophenyl)ethylenediamine) 1e-07 to 1e-05 M, kcat/Km(2-Aminobenzoyl-KLRVSKQ-N-(2,4-dinitrophenyl)ethylenediamine) 1.25e+05 M^-1 s^-1, Km(2-Aminobenzoyl-KLRVSKQ-N-(2,4-dinitrophenyl)ethylenediamine) 1.6e-06 M, kcat 0.2 s^-1

Reaction: H2O + 2-Aminobenzoyl-KLRVSKQ-N-(2,4-dinitrophenyl)ethylenediamine <-> 2-Aminobenzoyl-KLR + VSKQ-N-(2,4-dinitrophenyl)ethylenediamine (SABIO-RK)